Diheme cytochrome c napB (napB, PA1173)

Organism: Pseudomonas aeruginosa PAO1
Location: Periplasm
General function: generation of precursor metabolites and energy, nitrogen compound metabolic process

Reactions
Nitrite + Acceptor + Water <=> Nitrate + Reduced acceptor
Nitrate + cytochrome c nitrite reductase <=> Nitrite + cytochrome c nitrite reductase + Water
Nitrate + 2 Hydrogen ion + "a menaquinol" => Nitrite + Water + "a menaquinone"

Metabolites
Hydrogen ion; Menaquinol 8; Nitrate; Nitrite; Selenate; Selenite; Ubiquinol-8; Ubiquinone-8; Water

Gene Ontology
Process: generation of precursor metabolites and energy; nitrogen compound metabolic process